MNXR206290: reaction in the MetaNetX namespace

Reaction: Phosphatidylcholine [side 1] + H(+) [side 2] + ADP [side 2] + phosphate [side 2] = Phosphatidylcholine [side 2] + ATP [side 2] + H2O [side 2]
Mass and charge balanced. Transport between compartments.
Compounds:
- Phosphatidylcholine (MNXM1564056; vmhM:pchol_hs), C10H18NO8P*2, charge 0, SMILES [*]C(=O)OCC(COP(=O)([O-])OCC[N+](C)(C)C)OC([*])=O
- H(+) (MNXM1; mnx:PROTON), H, charge 1, SMILES [H+]
- ADP (MNXM40333; chebi:456216), C10H12N5O10P2, charge -3, SMILES NC1=NC=NC2=C1N=CN2[C@@H]1O[C@H](COP(=O)([O-])OP(=O)([O-])[O-])[C@@H](O)[C@H]1O
- phosphate (MNXM9; chebi:43474), HO4P, charge -2, SMILES [H]OP(=O)([O-])[O-]
- ATP (MNXM3; chebi:30616), C10H12N5O13P3, charge -4, SMILES NC1=NC=NC2=C1N=CN2[C@@H]1O[C@H](COP(=O)([O-])OP(=O)([O-])OP(=O)([O-])[O-])[C@@H](O)[C@H]1O
- H2O (WATER; mnx:WATER), H2O, charge 0, SMILES [H]O[H]

The same reaction in each source database:
- VMH PCt: Water [cytosol] + ATP [cytosol] + Phosphatidylcholine [cytosol] => h [cytosol] + ADP [cytosol] + hydrogenphosphate [cytosol] + Phosphatidylcholine [extracellular]
